Target: RFTN1
Organism: Homo sapiens
Identifier: Q14699
Protein name: Raftlin

Regulation collected from pathway and interaction resources:
- MYC (Myc proto-oncogene protein) inhibits RFTN1 [SPIKE; PMID 17093053]
- AR (Androgen receptor) regulates transcription of RFTN1 [HTRIdb; PMID 20610535]
- FOXP3 (Forkhead box protein P3) regulates transcription of RFTN1 [HTRIdb; PMID 20554955]

Intercellular roles and location: intracellular, plasma membrane